Flutamide
Gallus gallus, Comparative Toxicogenomics Database, MeSH D005485

Flutamide results in decreased expression of protein:
- LHB (PMID 16735550)

Interactions in context:
- Flutamide inhibits the reaction [[6-fluorotestosterone co-treated with Norgestrel] binds to and results in increased activity of AR protein] (PMID 33049310)
- Flutamide inhibits the reaction [Testosterone results in increased activity of AR protein] (PMID 26318274)
